SynGO synapse annotation of Taok2
GO-CAM causal activity model. Organism: Rattus norvegicus.
Rationale: Fig.1: "TAOK2 Localizes to Dendritic Spines and Its Kinase Activity Is Required for Spine Maturation" - "Our immunofluorescence analysis using an antibody that recognizes both isoforms of TAOK2 revealed that, in mature DIV18 hippocampal neurons, TAOK2 was present throughout the neuronal cytoplasm and also localized to the actin-rich dendritic spines and dendritic shaft (Figures 1A and S1A).". Experimental description: - "Neuronal Cultures and Transfection: Hippocampi were obtained from E18 Sprague-Dawley rat (Harlan Lab) embryos..."

Annotated activities:
1. activity of Taok2 [cell-based assay, confocal microscopy, immunodetection assay: PMID 28065648]
   occurs in: postsynapse (part of glutamatergic synapse (part of hippocampal formation)) [PMID 28065648]

Gene products: Taok2